Metabolites 24 h after X-irradiated mononuclear cells (XR) therapy in a middle cerebral artery occlusion (MCAO) mouse brain model-1
X-irradiated umbilical cord blood cells retain their regenerative effect in experimental stroke. Kazuta Yasui, et al. Sci Rep. 2024;14(NA). PMC10959937, F5

Metabolites 24 h after X-irradiated mononuclear cells (XR) therapy in a middle cerebral artery occlusion (MCAO) mouse brain model-1. (a) Map of the central metabolic pathway and comparative visualization of the metabolites involved in XR cell therapy. (b) Total adenylate and adenylate energy change. Abbreviations: ATP, adenosine triphosphate; ADP, adenosine diphosphate; AMP, adenosine monophosphate. (c) de novo synthesis of purine nucleotides after cell therapy. Differences in the levels of metabolites among the no-surgery control, MCAO-phosphate-buffered saline (PBS), and MCAO-XR cell groups are presented as bar graphs. ‘Ipsi’ represents the ipsilateral side, and ‘contra’ represents the contralateral side of the mouse brain. Black font indicates substances that were detected, and gray font indicates substances that were not detected in all groups. Differences were considered statistically significant at p < 0.05. All results are expressed as the mean ± standard deviation (SD). The symbols *, **, and *** denote p < 0.05, p < 0.01, and p < 0.001, respectively

Text mining of the figure suggests these Homo sapiens genes: RASA1, RGS6, PAEP, PREP, PTPN22, PIN1, PDZD2, TSPO, CHRM3, ATP8A2, WDTC1, APRT, MFAP1, IMPA1, BRAP
